Riboflavin biosynthesis in Clostridium botulinum (strain Okra / Type B1)

Class: Cofactor biosynthesis

Sub-pathway: riboflavin from 2-hydroxy-3-oxobutyl phosphate and 5-amino-6-(D-ribitylamino)uracil
Step 1 of 2: 6,7-dimethyl-8-ribityllumazine synthase, gene ribH (CLD_1679), UniProt B1IL45, EC 2.5.1.78
  (2S)-2-hydroxy-3-oxobutyl phosphate + 5-amino-6-(D-ribitylamino)uracil = 6,7-dimethyl-8-(1-D-ribityl)lumazine + phosphate + 2 H2O + H(+) [RHEA:26152]
  Evidence for the pathway: by sequence model
